Organism: Mus musculus

Ligands in cell-cell communication lists:
1. Wnt1 (Proto-oncogene Wnt-1): listed by CellChatDB v2, LIANA mouse consensus; WNT signalling; secreted signaling; KEGG: mmu04310; PMID 23209147
2. Wnt10a (Protein Wnt-10a): listed by CellChatDB v2, LIANA mouse consensus; WNT signalling; secreted signaling; KEGG: mmu04310; PMID 23209147
3. Wnt10b (Protein Wnt-10b): listed by CellChatDB v2, LIANA mouse consensus; WNT signalling; secreted signaling; KEGG: mmu04310; PMID 23209147
4. Wnt16 (Protein Wnt-16): listed by CellChatDB v2, LIANA mouse consensus; WNT signalling; secreted signaling; KEGG: mmu04310; PMID 23209147
5. Wnt2 (Protein Wnt-2): listed by CellChatDB v2, LIANA mouse consensus; WNT signalling; secreted signaling; KEGG: mmu04310; PMID 23209147
6. Wnt2b (Protein Wnt-2b): listed by CellChatDB v2, LIANA mouse consensus; WNT signalling; secreted signaling; KEGG: mmu04310; PMID 23209147
7. Wnt3 (Proto-oncogene Wnt-3): listed by CellChatDB v2, LIANA mouse consensus; WNT signalling; secreted signaling; KEGG: mmu04310; PMID 23209147
8. Wnt3a (Protein Wnt-3a): listed by CellChatDB v2, LIANA mouse consensus; WNT signalling; secreted signaling; KEGG: mmu04310; PMID 23209147
9. Wnt4 (Protein Wnt-4): listed by CellChatDB v2, LIANA mouse consensus; WNT signalling; secreted signaling; KEGG: mmu04310; PMID 23209147
10. Wnt6 (Protein Wnt-6): listed by CellChatDB v2, LIANA mouse consensus; WNT signalling; secreted signaling; KEGG: mmu04310; PMID 23209147
11. Wnt7a (Protein Wnt-7a): listed by CellChatDB v2, LIANA mouse consensus; WNT signalling; secreted signaling; KEGG: mmu04310; PMID 23209147
12. Wnt7b (Protein Wnt-7b): listed by CellChatDB v2, LIANA mouse consensus; WNT signalling; secreted signaling; KEGG: mmu04310; PMID 23209147
13. Wnt8a (Protein Wnt-8a): listed by CellChatDB v2, LIANA mouse consensus; WNT signalling; secreted signaling; KEGG: mmu04310; PMID 23209147
14. Wnt8b (Protein Wnt-8b): listed by CellChatDB v2, LIANA mouse consensus; WNT signalling; secreted signaling; KEGG: mmu04310; PMID 23209147
15. Wnt9a (Protein Wnt-9a): listed by CellChatDB v2, LIANA mouse consensus; WNT signalling; secreted signaling; KEGG: mmu04310; PMID 23209147
16. Wnt9b (Protein Wnt-9b): listed by CellChatDB v2, LIANA mouse consensus; WNT signalling; secreted signaling; KEGG: mmu04310; PMID 23209147
17. Wnt5b (Protein Wnt-5b): listed by LIANA mouse consensus

Receptor: Fzd8+Lrp5